# GlnR regulon

Organism: Bacillus subtilis subsp. subtilis str. 168
Source: RegPrecise 3
Regulator type: Transcription factor
Regulation mode: repressor
Size: 6 genes in 3 operons
Method: comparative genomics reconstruction; positions are relative to the first gene's start codon

Regulated operons:
- ureA-ureB-ureC. Site: tTGTaAactTTTaTAACAT at -833 (score 5.1). Genes: ureA (BSU36660): Urease gamma subunit (EC 3.5.1.5); ureB (BSU36650): Urease beta subunit (EC 3.5.1.5); ureC (BSU36640): Urease alpha subunit (EC 3.5.1.5).
- glnR-glnA. Sites: ATGTTAAGAATCCTTACAT at -83 (score 5.3); TTGACACATAATATAACAT at -60 (score 5). Genes: glnR (BSU17450): Transcriptional regulator of nitrogen excess response, MerR family; glnA (BSU17460): Glutamine synthetase type I (EC 6.3.1.2).
- tnrA. Site: ATGTTAGAAAATATGACAA at -82 (score 5.4). Genes: tnrA (BSU13310): Transcriptional regulator of nitrogen assimilation, MerR family.

Biological process: Nitrogen assimilation
Effector: Feedback-inhibited GlnA, glutamine synthetase
Regulator family: MerR
Regulator locus tag: BSU17450
Regulog: GlnR - Bacillales
